# IP6K2, inositol hexakisphosphate kinase 2 (Homo sapiens)

Lipid-related gene in the LIPID MAPS Proteome Database (LMP001434). Gene ID 51447. UniProt Q9UHH9.

Synonyms: IHPK2; PIUS
Map Location: 3p21.31
EC Number: 2.7.4.21
Summary: This gene encodes a protein that belongs to the inositol phosphokinase (IPK) family. This protein is likely responsible for the conversion of inositol hexakisphosphate (InsP6) to diphosphoinositol pentakisphosphate (InsP7/PP-InsP5). It may also convert 1,3,4,5,6-pentakisphosphate (InsP5) to PP-InsP4 and affect the growth suppressive and apoptotic activities of interferon-beta in some ovarian cancers. Alternative splicing results in multiple transcript variants encoding different isoforms. [provided by RefSeq, Jul 2008]
Catalytic Activity: ATP + 1D-myo-inositol 1-diphosphate 2,3,4,5,6- pentakisphosphate = ADP + 1D-myo-inositol 1,5-bis(diphosphate) 2,3,4,6-tetrakisphosphate.
Catalytic Activity: ATP + 1D-myo-inositol hexakisphosphate = ADP + 1D-myo-inositol 5-diphosphate 1,2,3,4,6-pentakisphosphate.
Function: Converts inositol hexakisphosphate (InsP6) to diphosphoinositol pentakisphosphate (InsP7/PP-InsP5). Converts 1,3,4,5,6-pentakisphosphate (InsP5) to PP-InsP4.
Similarity: Belongs to the inositol phosphokinase (IPK) family.
Subcellular Location: Nucleus .
BioCyc pathways: inositol pyrophosphates biosynthesis
Reactome pathways: Cytokine Signaling in Immune system; Inositol phosphate metabolism; Synthesis of IPs in the nucleus
GO function: ATP binding (IEA); inositol-1,4,5-trisphosphate 3-kinase activity (IEA); inositol hexakisphosphate 1-kinase activity (IEA); inositol hexakisphosphate 3-kinase activity (IEA); inositol hexakisphosphate 5-kinase activity (IEA)
GO process: cytokine-mediated signaling pathway (TAS); inositol phosphate metabolic process (TAS); negative regulation of cell growth (IMP); phosphate ion transport (IEA); phosphatidylinositol phosphorylation (IDA); positive regulation of apoptotic process (IMP); small molecule metabolic process (TAS); type I interferon signaling pathway (TAS)
GO component: intermediate filament cytoskeleton (IDA); nucleoplasm (TAS); nucleus (IDA)
Domains: Inositol polyphosphate kinase